kif5ba (ZFIN:ZDB-GENE-070629-2)
Organism: Danio rerio
Type: Gene Ontology causal activity model

Annotated activities:
- kif5ba acts causally upstream of or within bone morphogenesis [genetic interaction: PMID 28715414]
- kif5ba acts causally upstream of or within skeletal muscle tissue development [genetic interaction: PMID 28715414]
- kif5ba acts causally upstream of or within cartilage development [genetic interaction: PMID 28715414]
- kif5ba acts causally upstream of or within germ cell development [mutant phenotype: PMID 26253407]
- kif5ba has protein binding [physical interaction: PMID 20150281]